A KEGG ortholog group

[Functional classification]
KEGG Orthology (KO) > Brite Hierarchies > Protein families: metabolism > Peptidases and inhibitors
Peptidases and inhibitors > Metallo peptidases > Family M10

This ortholog is matrix metalloproteinase-23 (CA-MMP).
KEGG ortholog K08001
Symbol: MMP23
EC: 3.4.24.-

[Genes in model organisms]
Homo sapiens (human): MMP23B
Mus musculus (house mouse): Mmp23
Rattus norvegicus (rat): Mmp23
Danio rerio (zebrafish): mmp23ba, mmp23bb

[References]
Amalinei C et al. Biology of metalloproteinases. Rom J Morphol Embryol 48:323-34 (2007)
Ohnishi J et al. Cloning and characterization of a rat ortholog of MMP-23 (matrix metalloproteinase-23), a unique type of membrane-anchored matrix metalloproteinase and conditioned switching of its expression during the ovarian  follicular development. Mol Endocrinol 15:747-64 (2001) doi:10.1210/mend.15.5.0638
